Caption: A conceptual framework of pathobiome-host interactions in bleaching disease of S. japonica sporelings. A Shift from healthy bacteria community to pathobiome under environmental stress. Under deteriorating environmental conditions, the bacterial community associated with healthy sporelings undergoes a compositional shift toward a pathobiome, which is a critical step in the onset of bleaching disease. B Pathobiome-host interactions in bleaching disease. The progression of bleaching disease in S. japonica sporelings is driven by dynamic interactions between the pathobiome and the host. The core taxa of the pathobiome upregulate VGs involved in chemotaxis, motility, and toxin production, facilitating their colonization and infection of the host. In response to pathobiome infection, the host reallocates resources from growth to defense, activating a series of defense mechanisms, including [LE1] cell wall strengthening, ROS burst, and antibiotic production. Simultaneously, the core pathobiome taxa modulate the expression of genes associated with antioxidant enzymes and antibiotic resistance, thereby counteracting host defense mechanisms and facilitating their survival and proliferation within the host environment. When the host’s defenses fail to withstand the pathobiome infection, bleaching disease occurs[LE2] in the sporelings. Throughout this process, metabolites and proteins encoded by upregulated genes are indicated in black, while those encoded by downregulated genes are shown in blue. Pathways and functions encoded by upregulated genes in S. japonica sporelings are represented in green, with dashed black lines illustrating potential regulatory mechanisms corr91_e0ddc318-2286-4d78-a4ce-314ff4fc9855 corr92_ee703c3f-3c62-4ce3-bf56-2aa04d7e1b20
Paper: Multi-omics analysis reveals the pathobiome-host interactions in the bleaching disease of the seaweed Saccharina japonica. Mengxin Wang, et al. Microbiome. 2026;14(NA). PMC12849669, F7
Pathway figure: Conceptual framework of pathobiome-host interactions in bleaching disease of S
